Pathway: protein lipoylation via endogenous pathway
Organism: Rhodococcus opacus (strain B4)

Class: Protein modification

Sub-pathway: protein N(6)-(lipoyl)lysine from octanoyl-[acyl-carrier-protein]
Step 1 of 2: Octanoyltransferase, gene lipB (ROP_08800), UniProt C1AUB9, EC 2.3.1.181
  octanoyl-[ACP] + L-lysyl-[protein] = N(6)-octanoyl-L-lysyl-[protein] + holo-[ACP] + H(+) [RHEA:17665]
  Location: Cytoplasm
  Evidence for the pathway: by sequence model
